Pathway figure: Simplified folate metabolic pathway showing the effects of alcohol and tobacco
Paper: Review and pooled analysis of studies on MTHFR C677T polymorphism and esophageal cancer. SM Langevin, et al. Toxicol Lett. ;184(2):73-80. PMC3512563, F1
